Organism: Dengue virus 2 Peru/IQT2913/1996
EC: 3.4.21.91, 3.6.1.15, 3.6.4.13, 2.1.1.56, 2.1.1.57, 2.7.7.48
Specific function: Plays a role in virus budding by binding to the cell membrane and gathering the viral RNA into a nucleocapsid that forms the core of a mature virus particle. During virus entry, may induce genome penetration into the host cytoplasm after hemifusion induced by the surface proteins. Can migrate to the cell nucleus where it modulates host functions. Overcomes the anti-viral effects of host EXOC1 by sequestering and degrading the latter through the proteasome degradation pathway.Inhibits RNA silencing by interfering with host Dicer.Prevents premature fusion activity of envelope proteins in trans-Golgi by binding to envelope protein E at pH6.0. After virion release in extracellular space, gets dissociated from E dimers.Acts as a chaperone for envelope protein E during intracellular virion assembly by masking and inactivating envelope protein E fusion peptide. prM is the only viral peptide matured by host furin in the trans-Golgi network probably to avoid catastrophic activation of the viral fusion activity in acidic Golgi compartment prior to virion release. prM-E cleavage is inefficient, and many virions are only partially matured. These uncleaved prM would play a role in immune evasion.May play a role in virus budding. Exerts cytotoxic effects by activating a mitochondrial apoptotic pathway through M ectodomain. May display a viroporin activity.Binds to host cell surface receptor and mediates fusion between viral and cellular membranes. Envelope protein is synthesized in the endoplasmic reticulum in the form of heterodimer with protein prM. They play a role in virion budding in the ER, and the newly formed immature particle is covered with 60 spikes composed of heterodimer between precursor prM and envelope protein E. The virion is transported to the Golgi apparatus where the low pH causes dissociation of PrM-E heterodimers and formation of E homodimers. prM-E cleavage is inefficient, and many virions are only partially matured. These uncleaved prM would play a role in immune evasion.Involved in immune evasion, pathogenesis and viral replication. Once cleaved off the polyprotein, is targeted to three destinations: the viral replication cycle, the plasma membrane and the extracellular compartment. Essential for viral replication. Required for formation of the replication complex and recruitment of other non-structural proteins to the ER-derived membrane structures. Excreted as a hexameric lipoparticle that plays a role against host immune response. Antagonizing the complement function. Binds to the host macrophages and dendritic cells. Inhibits signal transduction originating from Toll-like receptor 3 (TLR3).Disrupts the host endothelial glycocalyx layer of host pulmonary microvascular endothelial cells, inducing degradation of sialic acid and shedding of heparan sulfate proteoglycans. NS1 induces expression of sialidases, heparanase, and activates cathepsin L, which activates heparanase via enzymatic cleavage. These effects are probably linked to the endothelial hyperpermeability observed in severe dengue disease.Component of the viral RNA replication complex that functions in virion assembly and antagonizes the host immune response.Required cofactor for the serine protease function of NS3. May have membrane-destabilizing activity and form viroporins (By similarity).Displays three enzymatic activities: serine protease, NTPase and RNA helicase. NS3 serine protease, in association with NS2B, performs its autocleavage and cleaves the polyprotein at dibasic sites in the cytoplasm: C-prM, NS2A-NS2B, NS2B-NS3, NS3-NS4A, NS4A-2K and NS4B-NS5. NS3 RNA helicase binds RNA and unwinds dsRNA in the 3' to 5' direction.Regulates the ATPase activity of the NS3 helicase activity. NS4A allows NS3 helicase to conserve energy during unwinding. Plays a role in the inhibition of the host innate immune response. Interacts with host MAVS and thereby prevents the interaction between DDX58 and MAVS. In turn, IFN-beta production is impaired. Interacts with host AUP1 which mediates induction of lipophagy in host cells and facilitates production of virus progeny particles (By similarity).Functions as a signal peptide for NS4B and is required for the interferon antagonism activity of the latter.Induces the formation of ER-derived membrane vesicles where the viral replication takes place. Inhibits interferon (IFN)-induced host STAT1 phosphorylation and nuclear translocation, thereby preventing the establishment of cellular antiviral state by blocking the IFN-alpha/beta pathway.Replicates the viral (+) and (-) RNA genome, and performs the capping of genomes in the cytoplasm. NS5 methylates viral RNA cap at guanine N-7 and ribose 2'-O positions. Besides its role in RNA genome replication, also prevents the establishment of cellular antiviral state by blocking the interferon-alpha/beta (IFN-alpha/beta) signaling pathway. Inhibits host TYK2 and STAT2 phosphorylation, thereby preventing activation of JAK-STAT signaling pathway (By similarity). May reduce immune responses by preventing the recruitment of the host PAF1 complex to interferon-responsive genes (By similarity).
Domains: FtsJ (PF01728), Flavi_DEAD (PF07652), Flavi_capsid (PF01003), Flavi_glycop_C (PF02832), Flavi_glycoprot (PF00869), Flavi_M (PF01004), Flavi_NS1 (PF00948), Flavi_NS2A (PF01005), Flavi_NS2B (PF01002), Flavi_NS4A (PF01350), Flavi_NS4B (PF01349), Flavi_NS5 (PF00972), Flavi_propep (PF01570), Peptidase_S7 (PF00949)

Gene Ontology
Biological process: fusion of virus membrane with host endosome membrane; suppression by virus of host type I interferon-mediated signaling pathway; viral RNA genome replication; clathrin-dependent endocytosis of virus by host cell; induction by virus of host autophagy; pore formation by virus in membrane of host cell; suppression by virus of host MAVS activity; suppression by virus of host STAT2 activity; suppression by virus of host TYK2 activity; virion attachment to host cell; protein oligomerization
Cellular component: integral to membrane of host cell; host cell mitochondrion; virion membrane; host cell endoplasmic reticulum membrane; host cell nucleus; host cell perinuclear region of cytoplasm; integral to membrane; viral capsid; viral envelope; extracellular region
Molecular function: serine-type endopeptidase activity; ion channel activity; RNA-directed RNA polymerase activity; structural molecule activity; mRNA (nucleoside-2'-O-)-methyltransferase activity; mRNA (guanine-N7-)-methyltransferase activity; protein dimerization activity; nucleoside-triphosphatase activity; double-stranded RNA binding; RNA helicase activity; ATP binding; metal ion binding

References
PMID 10233934, PMID 19713934

Protein: Genome polyprotein (UniProt Q9WDA6, HMDBP14277)